Olfr435 (MGI:MGI:3030269)
Organism: Mus musculus
Type: Gene Ontology causal activity model

Annotated activities:
- Or2a51 acts causally upstream of or within sensory perception of smell [sequence alignment: PMID 14611657]
- Or2a51 acts causally upstream of or within G protein-coupled receptor signaling pathway [sequence alignment: PMID 14611657]
- Or2a51 has olfactory receptor activity [sequence alignment: PMID 14611657]
Other statements:
- Or2a51 (located in membrane) [sequence alignment: PMID 14611657]